Pathway figure: Screening for diagnostic targets in tuberculosis and study on its pathogenic mechanism based on mRNA sequencing technology and miRNA-mRNA-pathway regulatory network
Paper: Screening for diagnostic targets in tuberculosis and study on its pathogenic mechanism based on mRNA sequencing technology and miRNA-mRNA-pathway regulatory network. Yue Yang, et al. Front Immunol. 2023;14:1038647. PMC9923233, F7
Text mining of the figure suggests these Homo sapiens genes: ZNF148, USP1, TTN, USP28, ZBTB16, UBE3A, TP53, XPC, HLA-DPA1, RABEP1, DNM3, CD274, EGF, WASF1, CBLB, GIT1, ARF1, RHOC, AKT1, GORASP2, CAMK2D, CYFIP2, SEC13, CYFIP1, MOGS, SYNRG, VAMP7

Caption: miRNA-mRNA-pathway regulatory network diagram.Red: up-regulated expression genes; Green: down-regulated expression genes; Blue: related pathways; Round: mRNA, the larger circle represents the 6 key mRNAs, the diamond represents the miRNA, and the square represents the related pathway. mRNA-miRNA and mRNA-pathway was emphasized with yellow lines.
